Organism: Clostridium perfringens (strain SM101 / Type A)

Sub-pathway: CTP from cytidine
Step 1 of 3: Uridine kinase, gene udk (CPR_1740), UniProt Q0SS52, EC 2.7.1.48
  uridine + ATP = UMP + ADP + H(+) [RHEA:16825]
  cytidine + ATP = CMP + ADP + H(+) [RHEA:24674]
  Location: Cytoplasm
  Evidence for the pathway: by sequence model

Pathway: CTP biosynthesis via salvage pathway (pyrimidine metabolism) in Clostridium perfringens (strain SM101 / Type A).
